Relations of Homo sapiens ATP5F1A in Comparative Toxicogenomics Database, through Pathway Commons
Pathway Commons computed the links between genes from records about chemicals. Many just mean that two genes share a chemical or a treatment in the cited papers.

ATP5F1A has its expression controlled by BMAL1 [PMID 30316844]; INS [PMID 28628672]; MTERF3 [PMID 35904214].
ATP5F1A has its state changed by ABCB1 [PMID 15112361, 21798748]; ALDH2 [PMID 19374891, 25263579]; APP [PMID 17964426, 19374891]; BGN [PMID 19374891, 35234341]; CP [PMID 12572680, 19374891]; CYP2C19 [PMID 20443640, 24350712, 27464947]; CYP3A4 [PMID 20443640, 27464947]; CYP3A5 [PMID 20443640, 27464947]; CYP3A7 [PMID 20443640, 27464947]; FLOT1 [PMID 22669515, 25895662]; FLOT2 [PMID 22669515, 25895662]; OGA; OTUB1 [PMID 19374891, 35234341]; SLC22A1 [PMID 21798748, 24947867]; SLC7A11 [PMID 19374891, 35234341]; SLCO1A2 [PMID 21798748, 24947867]; SLCO1B1 [PMID 21798748, 24947867]; SLCO1B3 [PMID 21798748, 24947867]; SLCO2A1 [PMID 21798748, 24947867]; SLCO2B1 [PMID 21798748, 24947867]; SLCO5A1 [PMID 21798748, 24947867].
ATP5F1A is affected by (Z)-3-butylidenephthalide [PMID 23770345]; 1-chloro-2,4-dinitrobenzene; 17beta-estradiol [PMID 11179685]; 2,2',4,4'-Tetrabromodiphenyl ether [PMID 31675489]; 2,3,7,8-tetrachlorodibenzodioxine [PMID 11179685, 23152189]; 2,4,6-tribromophenol [PMID 31675489]; 3,3',5,5'-tetrabromobisphenol A [PMID 31675489]; 3,3'-diindolylmethane [PMID 11179685]; 3-isobutyl-1-methyl-7H-xanthine [PMID 28628672]; 4,4'-sulfonyldiphenol [PMID 34186270]; 4-hydroxynon-2-enal; 5-Hydroxythalidomide; Arsenic Trioxide [PMID 15949261, 19422848]; Bisphenol B [PMID 34186270]; CD437 [PMID 12958071]; CGP 52608 [PMID 28238834]; Delta(9)-tetrahydrocannabinol [PMID 31054322]; N-methyl-4-phenylpyridinium [PMID 12710931, 24675778, 26102036, 35904214]; Resveratrol [PMID 23557933]; artenimol; atrazine [PMID 22378314, 27114639]; benzo[a]pyrene [PMID 27901495]; bisphenol A [PMID 25181051, 30903817, 31675489, 33670352, 34186270, 37567409]; bisphenol F [PMID 28628672, 34186270]; cannabidiol [PMID 34122009].
ATP5F1A is affected by chloropicrin [PMID 26352163]; chromium(6+) [PMID 22886373]; cocaine [PMID 19393250]; copper(II) sulfate [PMID 19549813]; decabromodiphenyl ether [PMID 31675489]; dexamethasone [PMID 25047013, 28628672]; dibenzo[a,l]pyrene [PMID 18495319]; doxorubicin [PMID 26873546, 29803840]; enzyme inhibitor [PMID 23301498]; hydrogen peroxide [PMID 30316844]; indometacin [PMID 28628672]; ivermectin [PMID 32959892]; niclosamide [PMID 22576131]; okadaic acid [PMID 19397276]; ouabain [PMID 17268060]; paracetamol [PMID 29067470, 31059760]; phenobarbital [PMID 19159669, 23091169]; pinostrobin [PMID 37777166]; polyphenol [PMID 30316844]; quercetin; ribonucleotide; silicon dioxide [PMID 25895662]; sodium arsenite [PMID 27908234, 28589171, 29044176]; tanespimycin [PMID 31370342]; thapsigargin [PMID 22378314].
ATP5F1A is in a complex with RORA.